6-chloroacetyl-2-dimethylaminonaphthalene
Homo sapiens, Comparative Toxicogenomics Database, MeSH C478192

Interactions in context:
- GSTA1 protein affects the metabolism of 6-chloroacetyl-2-dimethylaminonaphthalene (PMID 12470677)
- GSTP1 protein affects the metabolism of 6-chloroacetyl-2-dimethylaminonaphthalene (PMID 12470677)
